Predicting Variabilities in Cardiac Gene (SBML model, repository sybila/biodivine-boolean-models)

Publication: PMID 26207376

Gene interactions in cells can be represented by gene regulatory networks. A Boolean network models gene interactions according to rules where gene expression is represented by binary values (on / off or {1, 0}). In reality, however, the gene’s state can have multiple values due to biological properties. Furthermore, the noisy nature of the experimental design results in uncertainty about a state of the gene. Here we present a new Boolean network paradigm to allow intermediate values on the interval [0, 1]. As in the Boolean network, fixed points or attractors of such a model correspond to biological phenotypes or states. We use our new extension of the Boolean network paradigm to model gene expression in first and second heart field lineages which are cardiac progenitor cell populations involved in early vertebrate heart development. By this we are able to predict additional biological phenotypes that the Boolean model alone is not able to identify without utilizing additional biological knowledge. The additional phenotypes predicted by the model were confirmed by published biological experiments. Furthermore, the new method predicts gene expression propensities for modelled but yet to be analyzed genes.

Compartments: extracellular; cytosol

Species
- exogen_BMP2_I: symbol S_10; in extracellular; fixed. Bmp2 derived from neighboring tissue
- Fgf8: symbol S_1; in cytosol; initial 0; levels 0-1. Fibroblast growth factor 8 Gene Name: FGF8 UniProt ID: P55075 Gene ID: 2253 SHF transcription factor
- exogen_CanWnt_I: symbol S_2; in cytosol; initial 0; levels 0-1. Canonical Wnt derived from neighboring tissue
- Mesp1 : symbol S_3; in cytosol; initial 0; levels 0-1. This node representsMesp1 and Mesp2. Gene Name: MESP1/MESP2 UniProt ID: Q9BRJ9/Q0VG99 Mesoderm posterior protein 1/ Mesoderm posterior protein 2 Gene ID: 55897/145873 transcription factor
- exogen_CanWnt_II: symbol S_4; in cytosol; initial 0; levels 0-1. Time delay of canonical Wnt derived from neighboring tissue
- Tbx5: symbol S_5; in cytosol; initial 0; levels 0-1. T-box transcription factor TBX5 Gene Name: TBX5 UniProt ID: Q99593 Gene ID: 6910 FHF transcription factor
- Nkx2.5 : symbol S_6; in cytosol; initial 0; levels 0-1. Homeobox protein Nkx-2.5 Gene Name: NKX2-5 UniProt ID: P52952 Gene ID: 1482 transcription factor
- GATAs: symbol S_7; in cytosol; initial 0; levels 0-1. This node represents GATA4, GATA5, and GATA6. Transcription factor GATA-4/ Transcription factor GATA-5/Transcription factor GATA-6 Gene Name: GATA4/GATA5/GATA6 UniProt ID: P43694/Q9BWX5/Q92908 Gene ID: 14463/140628/2627
- Dkk1: symbol S_8; in cytosol; initial 0; levels 0-1. Dickkopf-related protein 1 Gene Name: DKK1 UniProt ID: O94907 Gene ID: 22943 Signaling factor
- Foxc1.2: symbol S_9; in cytosol; initial 0; levels 0-1. This node represents Foxc1 and Foxc2. Forkhead box protein C1/ Forkhead box protein C2 SHF transcription factor Gene Name: FOXC1/FOXC2 UniProt ID: Q12948/Q99958 Gene ID: 2296/2303
- Isl1: symbol S_11; in cytosol; initial 0; levels 0-1. Insulin gene enhancer protein ISL-1 SHF transcription factor Gene Name: ISL1 UniProt ID: P61371 Gene ID: 3670
- canWnt: symbol S_12; in cytosol; initial 0; levels 0-1. canonical Wnt signaling
- exogen_BMP2_II: symbol S_13; in cytosol; initial 0; levels 0-1. Time delay of Bmp2 derived from neighboring tissue
- Tbx1: symbol S_14; in cytosol; initial 0; levels 0-1. T-box transcription factor TBX1 Gene Name: TBX1 UniProt ID: O43435 Gene ID: 6899 SHF transcription factor
- Bmp2: symbol S_15; in cytosol; initial 0; levels 0-1. Gene Name: BMP2 Bone morphogenetic protein 2 UniProt ID: P12643 Gene ID: 650 Signaling factor

Logical rules
- Fgf8: level 1 if S_14 = 1 and not (S_3 = 1) or S_9 = 1 and not (S_3 = 1); otherwise 0
   inputs: Tbx1 (activates), Mesp1  (inhibits), Foxc1.2 (activates)
   Mesp1 inhibits Fgf8. Tbx1 activates Fgf8. Foxc1.2 activates Fgf8.
- exogen_CanWnt_I: level 1 if S_2 = 1; otherwise 0
   inputs: exogen_CanWnt_I (activates)
   exogen_CanWnt_1 positively regulates itself.
- Mesp1 : level 1 if S_12 = 1 and not (S_13 = 1); otherwise 0
   inputs: canWnt (activates), exogen_BMP2_II (inhibits)
   canWnt activates Mesp1. exogen_BMP2_II inhibits Mesp1.
- exogen_CanWnt_II: level 1 if S_2 = 1; otherwise 0
   inputs: exogen_CanWnt_I (activates)
   exogen_CanWnt_I activates exogen_CanWnt_II.
- Tbx5: level 1 if S_5 = 1 and not (S_14 = 1 or S_8 = 1 and not (S_5 = 1) and not (S_3 = 1) or S_12 = 1) or S_3 = 1 and not (S_14 = 1 or S_8 = 1 and not (S_5 = 1) and not (S_3 = 1) or S_12 = 1) or S_6 = 1 and not (S_14 = 1 or S_8 = 1 and not (S_5 = 1) and not (S_3 = 1) or S_12 = 1); otherwise 0
   inputs: Tbx1 (inhibits), canWnt (inhibits), Tbx5 (dual effect), Dkk1 (inhibits), Mesp1  (dual effect), Nkx2.5  (activates)
   Mesp1 activates Tbx5. Tbx1 inhibits Tbx5. Tbx5 activates Tbx5. Dkk1 inhibits Tbx5 when Mesp1 and Tbx5 are inactive. canWnt inhibits Tbx5. Nkx2.5 activates Tbx5.
- Nkx2.5 : level 1 if S_5 = 1 or S_7 = 1 and S_15 = 1 or S_11 = 1 and S_7 = 1 or S_14 = 1 or S_3 = 1 and S_8 = 1; otherwise 0
   inputs: Isl1 (activates), Tbx1 (activates), Tbx5 (activates), GATAs (activates), Dkk1 (activates), Mesp1  (activates), Bmp2 (activates)
   Bmp2 in conjunction with GATAs activates Nkx2.5. IsI1 in conjunction with GATAs activates Nkx2.5. Tbx5 activates Nkx2.5. Mesp1 in conjunction with DKK1 activates Nkx2.5. Tbx1 activates Nkx2.5.
- GATAs: level 1 if S_3 = 1 or S_6 = 1 or S_5 = 1; otherwise 0
   inputs: Tbx5 (activates), Mesp1  (activates), Nkx2.5  (activates)
   Mesp1 activates GATA4. Nkx2.5. activates GATA6. Tbx5 activates GATAs.
- Dkk1: level 1 if S_12 = 1 and not (S_13 = 1) or S_3 = 1; otherwise 0
   inputs: canWnt (activates), Mesp1  (activates), exogen_BMP2_II (inhibits)
   Mesp1 activates Dkk1. exogen_BMP_II inhibits Dkk1. canWnt activates Dkk1.
- Foxc1.2: level 1 if S_12 = 1 and S_4 = 1; otherwise 0
   inputs: canWnt (activates), exogen_CanWnt_II (activates)
   canWnt with exogen_CanWnt activates Foxc1.2.
- Isl1: level 1 if S_3 = 1 or S_14 = 1 or S_12 = 1 and S_4 = 1 or S_1 = 1; otherwise 0
   inputs: Fgf8 (activates), Tbx1 (activates), canWnt (activates), Mesp1  (activates), exogen_CanWnt_II (activates)
   Mesp1 activates IsI1. Fgf8 activates IsI1. canWnt in conjunction with exogen_CanWnt activates Isl1. Tbx1 activates IsI1.
- canWnt: level 1 if S_4 = 1; otherwise 0
   inputs: exogen_CanWnt_II (activates)
   canWnt is activated by exogen_CanWnt_II.
- exogen_BMP2_II: level 1 if S_10 = 1; otherwise 0
   inputs: exogen_BMP2_I (activates)
   exogen_BMP2_I activates exogen_BMP2_II.
- Tbx1: level 1 if S_9 = 1; otherwise 0
   inputs: Foxc1.2 (activates)
   Foxc1.2 activates Tbx1.
- Bmp2: level 1 if S_13 = 1 and not (S_12 = 1); otherwise 0
   inputs: canWnt (inhibits), exogen_BMP2_II (activates)
   canWnt inhibits Bmp2. Bmp2 is activated by exogen_BMP2_II.